Salb-GEM: Styrene degradation
Organism: Streptomyces albus J1074
1 reaction and 1 gene.
The model file names no subsystems; reactions are grouped by the subsystem or pathway that their identifiers have in BiGG, VMH, KEGG or MetaCyc, so a group may be only a fragment of its pathway.

- H2O + 2-Phenylacetamide <=> Ammonium + Phenylacetic acid in the cytoplasm. 2-phenylacetamide amidohydrolase (EC 3.5.1.4), encoded by XNR_2023. Additional reactions based on new genes from KEGG